Reaction: n-alkanal:NAD+ 2-oxidoreductase
KEGG reaction R07349

Equation
n-Alkanal + NAD+ <=> Alk-2-enal + NADH + H+

Compounds
  NAD+ (C00003, C21H28N7O14P2)
  NADH (C00004, C21H29N7O14P2)
  H+ (C00080, H)
  n-Alkanal (C15596)
  Alk-2-enal (C15597)

Substrate-product pairs
  NAD+ / NADH (RC00001)

Enzymes
  2-alkenal reductase [NAD(P)+] (EC 1.3.1.74)

Cross-references
  RHEA: 13736
